Acetoacetyl-CoA (cpd00279) in ModelSEED biochemistry

formula C25H36N7O18P3S, charge -4, mass 848.0; SMILES CC(=O)CC(=O)SCCNC(=O)CCNC(=O)[C@H](O)C(C)(C)COP(=O)([O-])OP(=O)([O-])OC[C@H]1O[C@@H](n2cnc3c(N)ncnc32)[C@H](O)[C@@H]1OP(=O)([O-])[O-]; InChIKey OJFDKHTZOUZBOS-CITAKDKDSA-J

Synonyms: 3'-phosphonatoadenosine 5'-{3-[(3R)-3-hydroxy-2,2-dimethyl-4-oxo-4-{[3-oxo-3-({2-[(3-oxobutanoyl)sulfanyl]ethyl}amino)propyl]amino}butyl] diphosphate}; 3-Acetoacetyl-CoA; 3-acetoacetyl-CoA; Acetoacetyl coenzyme A; acetoacetyl-S-CoA; acetoacetyl-CoA tetraanion; acetoacetyl-coenzyme A(4-)

KEGG C00332; MetaCyc ACETOACETYL-COA; ChEBI 57286; BiGG aacoa

Formed in:
- 2 Acetyl-CoA <=> CoA + Acetoacetyl-CoA (rxn00178, EC 2.3.1.9)
- Succinyl-CoA + Acetoacetate <=> Succinate + Acetoacetyl-CoA (rxn00290, EC 2.8.3.5)
- ATP + CoA + Acetoacetate <=> PPi + AMP + Acetoacetyl-CoA (rxn00988, EC 6.2.1.16)
- Butyryl-CoA + Acetoacetate <=> Butyrate + Acetoacetyl-CoA (rxn00994, EC 2.8.3.9)
- NAD + (S)-3-Hydroxybutyryl-CoA <=> NADH + H+ + Acetoacetyl-CoA (rxn01451, EC 1.1.1.211, 1.1.1.35)
- NADP + (S)-3-Hydroxybutyryl-CoA <=> NADPH + H+ + Acetoacetyl-CoA (rxn01452, EC 1.1.1.157)
- NADP + (R)-3-Hydroxybutanoyl-CoA <=> NADPH + H+ + Acetoacetyl-CoA (rxn01453, EC 1.1.1.36)
- NADP + 3-Hydroxybutanoyl-CoA <=> NADPH + H+ + Acetoacetyl-CoA (rxn03861, EC 1.1.1.157, 1.1.1.36)
- NAD + M_3_Hydroxybutyryl_CoA <=> NADH + 2 H+ + Acetoacetyl-CoA (rxn11381, EC 1.1.1.36)
- NAD + 3-Hydroxybutyryl-CoA <=> NADH + 2 H+ + Acetoacetyl-CoA (rxn13421)
- Acetyl-CoA + H+ + Malonyl-CoA <=> CoA + CO2 + Acetoacetyl-CoA (rxn16368, EC 2.3.1.194)
- Acetoacetyl-CoA [inside] <=> Acetoacetyl-CoA [outside] (rxn31567)
- NAD + 3-Hydroxybutanoyl-CoA <=> NADH + H+ + Acetoacetyl-CoA (rxn32645, EC 1.1.1.35)
- 2-Oxoglutarate + 3-Aminobutanoyl-CoA <=> L-Glutamate + Acetoacetyl-CoA (rxn43849, EC 2.6.1.111)
- 2-Oxoglutarate + L-3-Aminobutyryl-CoA <=> L-Glutamate + Acetoacetyl-CoA (rxn53047)
Consumed in:
- H2O + Acetoacetyl-CoA => CoA + H+ + Acetoacetate (rxn00989, EC 3.1.2.11)
- Acetate + Acetoacetyl-CoA <=> Acetyl-CoA + Acetoacetate (rxn00990, EC 2.8.3.-, 2.8.3.8)
- H2O + Acetyl-CoA + Acetoacetyl-CoA => CoA + H+ + HMG-CoA (rxn01454, EC 2.3.3.10, 4.1.3.5)
- H2O + Acetoacetyl-CoA + Piperideine => CoA + CO2 + Pelletierine (rxn03478)
- NADH + H+ + Acetoacetyl-CoA + FADH2 => H2O + NAD + FAD + Butyryl-CoA (rxn10074)
- NADH + H+ + Acetoacetyl-CoA <=> NAD + (R)-3-Hydroxybutanoyl-CoA (rxn27735)
- Acetyl-CoA + Acetoacetyl-CoA => CoA + HMG-CoA (rxn30701)
- ATP + Acetoacetyl-CoA + L-Isoleucine => CoA + PPi + AMP + 2 H+ + Tenuazonic acid (rxn44875, EC 6.3.2.50)
- Carnitine + Acetoacetyl-CoA <=> CoA + O-3-oxobutanoyl-(R)-carnitine (rxn52000)